A compound

## Properties
* Formula: C23H30NO3
* Exact mass: 368.2226
* Mol weight: 368.49

## Classification
* Anatomical Therapeutic Chemical (ATC) classification > A ALIMENTARY TRACT AND METABOLISM > A03 DRUGS FOR FUNCTIONAL GASTROINTESTINAL DISORDERS > A03A DRUGS FOR FUNCTIONAL GASTROINTESTINAL DISORDERS > A03AB Synthetic anticholinergics, quaternary ammonium compounds > A03AB05 this compound
* Drug groups > Neuropsychiatric agent > DG01491  Muscarinic cholinergic receptor antagonist > DG00035  this compound
* Drug groups > Gastrointestinal agent > DG01975  Agents for peptic ulcer > DG00035  this compound

The compound described above: Propantheline
KEGG compound C07506

## Comment
* ATC code: A03AB05
* Drug group: DG00035

## Cross-references
* CAS: 298-50-0
* PubChem: 9709
* ChEBI: 8481
* NIKKAJI: J5.464J
